# C1b-C8x:*-*:C1c+C2y-C8y+C8y; C1c-C8y:*-*:C1b+C6a+N1a-C8x+C6a+N4x; C1x-C8x:*-*:C1y+C1y-C8y+C8y; C1y-C8y:*-*:C1x+C2y+C6a-C8x+C8y+C6a; C1y-C8y:*-*:C1x+C6a+N1x-C8x+C6a+N5x; C2x-C8y:*-N4x:C2y+C2y-C8y+C8y; N1a-N4x:*-C8y:C1c-C8y; N1x-N5x:*-*:C1y+C2y-C8y+C8y
KEGG reaction class RC01807 (atom-type changes at the reaction centre, the different atoms and the matched atoms)

## Substrate-product pairs
  PQQ / 6-(2-Amino-2-carboxyethyl)-7,8-dioxo-1,2,3,4,7,8-hexahydroquinoline-2,4-dicarboxylate

## Reactions
  6-(2-Amino-2-carboxyethyl)-7,8-dioxo-1,2,3,4,7,8-hexahydroquinoline-2,4-dicarboxylate + 3 Oxygen <=> PQQ + 2 Hydrogen peroxide + 2 H2O (R07353)
